Reaction: UDP + a sterol 3-glucoside = UDP-alpha-D-glucose + a sterol
Not balanced or not checked.
Compounds:
- UDP (MNXM1102128; chebi:58223), C9H11N2O12P2, charge -3, SMILES O=C1C=CN([C@@H]2O[C@H](COP(=O)([O-])OP(=O)([O-])[O-])[C@@H](O)[C@H]2O)C(=O)N1
- a sterol 3-glucoside (MNXM9125; metacycM:O-Glucosylsterols), C25H41O6*, charge 0, SMILES [*]C1CCC2C3CCC4CC(OC5O[C@H](CO)[C@@H](O)[C@H](O)[C@H]5O)CCC4(C)C3CCC12C
- UDP-alpha-D-glucose (MNXM1364019; chebi:58885), C15H22N2O17P2, charge -2, SMILES O=C1C=CN([C@@H]2O[C@H](COP(=O)([O-])OP(=O)([O-])O[C@H]3O[C@H](CO)[C@@H](O)[C@H](O)[C@H]3O)[C@@H](O)[C@H]2O)C(=O)N1
- a sterol (MNXM740643; chebi:15889), C19H31O*, charge 0, SMILES [*]C1CCC2C3CCC4CC(O)CCC4(C)C3CCC12C

The same reaction in each source database:
- ModelSEED: Sterols + UDP-GLUCOSE = UDP + O-Glucosylsterols

Names: UDPG:sterol glucosyltransferase; STEROL-GLUCOSYLTRANSFERASE-RXN.c; UDP-glucose-sterol beta-glucosyltransferase; UDP-glucose-sterol glucosyltransferase; UDP-glucose:sterol 3-O-beta-D-glucosyltransferase; UDPG-SGTase; sterol 3beta-glucosyltransferase; sterol glucosyltransferase; sterol-beta-D-glucosyltransferase; sterol:UDPG glucosyltransferase; uridine diphosphoglucose-poriferasterol glucosyltransferase; uridine diphosphoglucose-sterol glucosyltransferase; STEROL-GLUCOSYLTRANSFERASE-RXN.e; STEROL-GLUCOSYLTRANSFERASE-RXN.v
EC numbers: 2.4.1.173 (sterol 3beta-glucosyltransferase)
Source identifiers: ModelSEED rxn27220, ModelSEED rxn27221, ModelSEED rxn28989
MetaNetX MNXR177998
